yjbCD
Bacillus subtilis 168, DBTBS 4.1

Genes; Synonyms; Direction; Genome position; function, COG ID and conserved groups, where given
yjbC; +; 1226938..1227516
yjbD; spx, spxA; +; 1227697..1228092; COG1393P; x0334-BAC-2 x0510-STR
Operon evidence: Northern blotting (1.2 kb transcript)
Reference: Antelmann H, et al. (2000)
Comments:
Binding factor
Regulation; Location; Absolute position; Binding seq.(cis-element); Experimental evidence
SigB; Promoter; -42:+6; 1226864..1226911; TAAGGCTGTTTAAACAAGAAGAAATGGGGTATATCTAAAAGTATGAAG
Petersohn A, et al. (1999): PE HB Antelmann H, et al. (2000): PE NB
SigW; Promoter; -40:+4; 1226822..1226865; AAAAATGAAACCATGGCGGAAGTTCGCACGTCTTTATAGATGTA
Antelmann H, et al. (2000): PE NB Cao M, et al. (2002): HM RO RG DB Cao M, et al. (2002): AR
unknown; Promoter; -39:+6; 1226790..1226835; GAACGGAGCAGCTGGCTCCGTTTTGCTGAAAAAAAAATGAAACCAT
Antelmann H, et al. (2000): PE NB
SigX; Promoter; -40:+4; 1226822..1226865; AAAAATGAAACCATGGCGGAAGTTCGCACGTCTTTATAGATGTA
Antelmann H, et al. (2000): PE NB Cao M, et al. (2002): HM RO RG DB Cao M, et al. (2002): AR
PerR; Negative; -40:+40; 1227579..1227658; GATACTGTTCACACTTACTTTTTTATAGTATAATACCTGTAAAGATTCCTTTTTTAGAGTAATTTCAATTTAAGAATAAA
Leelakriangsak M, et al. (2007): FT
SigA; Promoter; -49:+10; 1227570..1227628; TTTTCTTAGGATACTGTTCACACTTACTTTTTTATAGTATAATACCTGTAAAGATTCCT
Leelakriangsak M, et al. (2007): PE
SigM; Promoter; -50:+10; 1227524..1227583; TAAGAACATATCATGAACATTAAAAATTTGCTGGATTGACACATTTTTTTCTTAGGATAC
Leelakriangsak M, et al. (2007): ND Thackray PD, et al. (2003): RG
YodB; Negative; -40:+10; 1227579..1227628; GATACTGTTCACACTTACTTTTTTATAGTATAATACCTGTAAAGATTCCT
Leelakriangsak M, et al. (2007): FT
Terminator sequence; Absolute position; Position from stop codon; Free energy [kcal/mol]
Downstream of
CAAAAGAAGGCTGAGTCATCAGCCTTCTTTTATTTTTCAACC >>>>>>>>> <<<<<<<<<
yjbD
